A biochemical reaction

Equation
Salicylate + Oxygen + NADH + H+ <=> Catechol + CO2 + NAD+ + H2O

Compounds
H2O (C00001, H2O)
NAD+ (C00003, C21H28N7O14P2)
NADH (C00004, C21H29N7O14P2)
Oxygen (C00007, O2)
CO2 (C00011, CO2)
H+ (C00080, H)
Catechol (C00090, C6H6O2)
Salicylate (C00805, C7H6O3)

Substrate-product pairs
NAD+ / NADH (RC00001)
Catechol / Salicylate (RC00389)

Pathways
Dioxin degradation (map00621)
Polycyclic aromatic hydrocarbon degradation (map00624)
Naphthalene degradation (map00626)
Metabolic pathways (map01100)
Microbial metabolism in diverse environments (map01120)
Degradation of aromatic compounds (map01220)

The reaction described above: salicylate,NADH:oxygen oxidoreductase (1-hydroxylating, decarboxylating)
KEGG reaction R00818

Enzymes
salicylate 1-monooxygenase (EC 1.14.13.1)

Orthologs
salicylate hydroxylase (K00480)

Cross-references
RHEA: 11007
